MIA3: pathway-derived functional interactions
Reactome functional interaction network. Organism: Homo sapiens.

- MIA3 acts on and is acted on by [activation, catalysis, same complex, shared input] FAM20C.
- MIA3 is acted on by [activation] FAM20A.
- MIA3 is functionally linked, without direction, to [same complex, shared input] COL7A1, MIA2, PREB, SEC23A, SEC24C.